Relations of Homo sapiens RIOK3 in HumanCyc, through Pathway Commons
Pathway Commons derived these pairs by rule from the database's reactions. Any PMIDs belong to those reactions, and may not test the pair.

RIOK3 catalyses a step that follows the step catalysed by OGA [PMID 11788610].